A biochemical reaction

Equation
UDP-D-xylose + Anthocyanidin 3-O-beta-D-glucoside <=> UDP + Anthocyanidin 3-O-beta-D-sambubioside

Compounds
* UDP (C00015, C9H14N2O12P2)
* UDP-D-xylose (C00190, C14H22N2O16P2)
* Anthocyanidin 3-O-beta-D-glucoside (C15539, C21H19O10R2)
* Anthocyanidin 3-O-beta-D-sambubioside (C20467, C26H27O14R2)

Substrate-product pairs
* UDP / UDP-D-xylose (RC00005)
* Anthocyanidin 3-O-beta-D-glucoside / Anthocyanidin 3-O-beta-D-sambubioside (RC00049)

This reaction is UDP-alpha-D-xylose:anthocyanidin-3-O-beta-D-glucoside 2'''-O-xylosyltransferase.
KEGG reaction R10256

Enzymes
* anthocyanidin 3-O-glucoside 2'''-O-xylosyltransferase (EC 2.4.2.51)

Cross-references
* RHEA: 35446
